A human gene variant entry

Variations
* mutations; OmimVar: 138720

Networks
* Coagulation cascade (nt06514)

Diseases
* Macrothrombocytopenia (H01740)

The variant described above: GP1BB mutation
KEGG variant 2812v1, Homo sapiens
Type: Loss of function
Gene: GP1BB  glycoprotein Ib platelet subunit beta

References
* Moran N et al. Surface expression of glycoprotein ib alpha is dependent on glycoprotein ib beta: evidence from a novel mutation causing Bernard-Soulier syndrome. Blood 96:532-9 (2000) PMID:10887115
